Pathway figure: Flow diagram of clinical course and outcomes
Paper: Exertional heat stroke with multiorgan dysfunction in a community sports event: case report and one-month follow-up. Ninh Xuan Nguyen, et al. Int J Emerg Med. 2026;19(NA). PMC12777464, F1

Caption: Flow diagram of clinical course and outcomes. Clinical pathway from exertional heat stroke onset to complete recovery at one month
